LOS core biosynthesis in Haemophilus ducreyi (strain 35000HP / ATCC 700724)

Class: Bacterial outer membrane biogenesis

Member: Phosphoheptose isomerase, gene gmhA (HD_1228), UniProt O87340, EC 5.3.1.28
  2 D-sedoheptulose 7-phosphate = D-glycero-alpha-D-manno-heptose 7-phosphate + D-glycero-beta-D-manno-heptose 7-phosphate [RHEA:27489]
  Cofactors: Zn(2+)
  Location: Cytoplasm
Member: D-glycero-beta-D-manno-heptose-1,7-bisphosphate 7-phosphatase, gene gmhB (HD_1666), UniProt Q7VL21, EC 3.1.3.82
  D-glycero-beta-D-manno-heptose 1,7-bisphosphate + H2O = D-glycero-beta-D-manno-heptose 1-phosphate + phosphate [RHEA:28518]
  Cofactors: Mg(2+), Zn(2+)
  Location: Cytoplasm
  Function: Converts the D-glycero-beta-D-manno-heptose 1,7-bisphosphate intermediate into D-glycero-beta-D-manno-heptose 1-phosphate by removing the phosphate group at the C-7 position.
Member: ADP-L-glycero-D-manno-heptose-6-epimerase, gene hldD (HD_1890), UniProt Q7VKK8, EC 5.1.3.20
  ADP-D-glycero-beta-D-manno-heptose = ADP-L-glycero-beta-D-manno-heptose [RHEA:17577]
  Cofactors: NADP(+)
  Function: Catalyzes the interconversion between ADP-D-glycero-beta-D-manno-heptose and ADP-L-glycero-beta-D-manno-heptose via an epimerization at carbon 6 of the heptose.
Member: Bifunctional protein HldE, gene hldE (HD_1182), UniProt Q7VM30, EC 2.7.1.167, 2.7.7.70
  D-glycero-beta-D-manno-heptose 7-phosphate + ATP = D-glycero-beta-D-manno-heptose 1,7-bisphosphate + ADP + H(+) [RHEA:27473]
  D-glycero-beta-D-manno-heptose 1-phosphate + ATP + H(+) = ADP-D-glycero-beta-D-manno-heptose + diphosphate [RHEA:27465]
  Function: Catalyzes the phosphorylation of D-glycero-D-manno-heptose 7-phosphate at the C-1 position to selectively form D-glycero-beta-D-manno-heptose-1,7-bisphosphate.
  Function: Catalyzes the ADP transfer from ATP to D-glycero-beta-D-manno-heptose 1-phosphate, yielding ADP-D-glycero-beta-D-manno-heptose.
Member: Lipooligosaccharide heptosyltransferase 2, gene waaF (HD_0653), UniProt Q7VNA4, EC 2.4.99.24
  an L-alpha-D-Hep-(1->5)-[alpha-Kdo-(2->4)]-alpha-Kdo-(2->6)-lipid A + ADP-L-glycero-beta-D-manno-heptose = an L-alpha-D-Hep-(1->3)-L-alpha-D-Hep-(1->5)-[alpha-Kdo-(2->4)]-alpha-Kdo-(2->6)-lipid A + ADP + H(+) [RHEA:74071]
  Evidence for the pathway: experimental (PMID:9916106)
